# Venetoclax (JAN/USAN/INN)
KEGG drug D10679
Also called: Venclexta (TN)

## Properties
Formula: C45H50ClN7O7S
Exact mass: 867.3181
Mol weight: 868.44

## Efficacy
Antineoplastic, Bcl-2 inhibitor

## Diseases
Chronic lymphocytic leukemia
Chronic lymphocytic leukemia (chromosome 17p deletion)
Acute myeloid leukemia

## Targets
BCL2* [HSA_VAR:596v1]

## Pathways of the targets
Apoptosis (hsa04210)
Pathways in cancer (hsa05200)

## Class
Antineoplastic
DG03337  BCL-2 inhibitor

## Classification
Anatomical Therapeutic Chemical (ATC) classification > L ANTINEOPLASTIC AND IMMUNOMODULATING AGENTS > L01 ANTINEOPLASTIC AGENTS > L01X OTHER ANTINEOPLASTIC AGENTS > L01XX Other antineoplastic agents > L01XX52 Venetoclax
USP drug classification > Antineoplastics > Molecular Target Inhibitors > BCL-2 Inhibitors > Venetoclax
Therapeutic category of drugs in Japan > 4  Agents affecting cellular function > 42  Antineoplastics > 429  Miscellaneous > 4291  Other Antitumors
Drug groups > Antineoplastic > DG03337  BCL-2 inhibitor
Target-based classification of drugs > Not elsewhere classified > Cellular process > Apoptosis > BCL2* [HSA_VAR:596v1]
New drug approvals in the USA [br08319.html] > New molecular entities and new therapeutic biological products
New drug approvals in Europe [br08329.html] > European public assessment reports (EPAR) authorised medicine
New drug approvals in Japan [br08318.html] > Drugs with new active ingredients
New drug approvals in the USA, Europe and Japan [br08328.html] > Approval dates by FDA, EMA and PMDA
Pharmacogenomic biomarkers [br08341.html] > Somatic variations in targeted cancer therapies

## Comment
Therapeutic category: 4291
ATC code: L01XX52
Product: D10679<JP/US>

## Cross-references
CAS: 1257044-40-8
PubChem: 254741640
ChEBI: 133021
PDB-CCD: LBM[PDBj]
